SLC4A1 (Homo sapiens): relations recorded in Recon X
These relations were computed from reaction records, so a cited paper may support only one of the underlying steps.

SLC4A1 catalyses a step that follows the step catalysed by CA1 [PMID 7574487, 11101628, 11172051, 11302728, 11676494, 12027221 and 2 more]; CA12 [PMID 7574487, 11101628, 11172051, 11302728, 11676494, 12027221 and 2 more]; CA13 [PMID 7574487, 11101628, 11172051, 11302728, 11676494, 12027221 and 2 more]; CA2 [PMID 7574487, 11101628, 11172051, 11302728, 11676494, 12027221 and 2 more]; CA3 [PMID 7574487, 11101628, 11172051, 11302728, 11676494, 12027221 and 2 more]; CA4 [PMID 7574487, 11101628, 11172051, 11302728, 11676494, 12027221 and 2 more]; CA7 [PMID 7574487, 11101628, 11172051, 11302728, 11676494, 12027221 and 2 more]; CA9 [PMID 7574487, 11101628, 11172051, 11302728, 11676494, 12027221 and 2 more]; CLTRN [PMID 11302728, 12027221, 14722772, 15632147, 18195088, 18400692 and 2 more]; LPO [PMID 10753880, 11302728, 12027221, 14722772]; PRDX6 [PMID 10753880, 11302728, 12027221, 14722772]; RRM1 [PMID 1324004, 2206910, 11302728, 12027221, 12719981, 14722772 and 4 more]; RRM2 [PMID 1324004, 2206910, 11302728, 12027221, 12719981, 14722772 and 4 more]; RRM2B [PMID 1324004, 2206910, 11302728, 12027221, 12719981, 14722772 and 4 more]; SLC11A2 [PMID 11076394, 11076396, 11302728, 12027221, 14579113, 14722772]; SLC12A1 [PMID 7629105, 8640224, 10617769, 11302728, 12027221, 12657561 and 2 more]; SLC12A3 [PMID 8528245, 8670281, 8812482, 11302728, 12027221, 12739168 and 1 more]; SLC12A4 [PMID 2594752, 3015590, 7506871, 7530501, 7683425, 7923606 and 23 more]; SLC12A5 [PMID 2594752, 3015590, 7506871, 7530501, 7683425, 7923606 and 23 more]; SLC12A6 [PMID 2594752, 3015590, 7506871, 7530501, 7683425, 7923606 and 23 more]; SLC12A7 [PMID 2594752, 3015590, 7506871, 7530501, 7683425, 7923606 and 23 more]; SLC13A3 [PMID 11076394, 11076396, 11302728, 12027221, 14579113, 14722772]; SLC26A1 [PMID 11302728, 12027221, 12759755, 14722772]; SLC26A11 [PMID 11302728, 12027221, 12759755, 14722772]; SLC26A2 [PMID 11302728, 12027221, 12759755, 14722772].
SLC4A1 catalyses a step that follows the step catalysed by SLC26A3 [PMID 11302728, 12027221, 12759755, 14722772]; SLC26A4 [PMID 11302728, 12027221, 12759755, 14722772]; SLC26A7 [PMID 1315307, 1321750, 1379744, 1664410, 1849271, 2155780 and 67 more]; SLC26A9 [PMID 1315307, 1321750, 1379744, 1664410, 1849271, 2155780 and 67 more]; SLC4A10 [PMID 2594752, 3015590, 7506871, 7530501, 7683425, 7923606 and 16 more]; SLC4A7 [PMID 10993873, 11302728, 11875267, 12027221, 14722772]; SLC4A8 [PMID 2594752, 3015590, 7506871, 7530501, 7683425, 7923606 and 16 more]; SLC6A14 [PMID 11302728, 12027221, 14722772, 18195088]; SLC6A20 [PMID 11302728, 12027221, 14722772, 15632147, 18195088, 18400692 and 2 more]; SLC6A5 [PMID 11302728, 12027221, 12719981, 14722772]; SLC6A6 [PMID 1324004, 2206910, 11302728, 12027221, 12719981, 14722772 and 4 more]; SLC7A9 [PMID 11076394, 11076396, 11302728, 12027221, 12811560, 14579113 and 1 more]; SLCO1A2 [PMID 8787677, 9007731, 9334206, 11302728, 12027221, 12507753 and 1 more]; SLCO1B1 [PMID 9007731, 9334206, 10358072, 11302728, 12027221, 12507753 and 1 more]; SLCO1C1 [PMID 9007731, 9334206, 11302728, 12027221, 12507753, 14722772]; SLCO2A1 [PMID 8787677, 9334206, 11302728, 12027221, 12507753, 14722772]; SLCO2B1 [PMID 9007731, 9334206, 11302728, 12027221, 12507753, 14722772]; SLCO3A1 [PMID 8787677, 9007731, 9334206, 11302728, 12027221, 12507753 and 1 more]; SLCO4A1 [PMID 8787677, 9007731, 9334206, 11302728, 12027221, 12507753 and 1 more].
SLC4A1 catalyses a step that precedes the step catalysed by ACACA [PMID 11302728, 12027221, 14722772]; ACACB [PMID 11302728, 12027221, 14722772]; CA1 [PMID 7574487, 11101628, 11172051, 11302728, 11676494, 12027221 and 2 more]; CA12 [PMID 1311094, 2111324, 2594752, 3015590, 7506871, 7530501 and 31 more]; CA13 [PMID 7574487, 11101628, 11172051, 11302728, 11676494, 12027221 and 2 more]; CA2 [PMID 7574487, 11101628, 11172051, 11302728, 11676494, 12027221 and 2 more]; CA3 [PMID 7574487, 11101628, 11172051, 11302728, 11676494, 12027221 and 2 more]; CA4 [PMID 1311094, 2111324, 2594752, 3015590, 7506871, 7530501 and 31 more]; CA7 [PMID 7574487, 11101628, 11172051, 11302728, 11676494, 12027221 and 2 more]; CA9 [PMID 1311094, 2111324, 2594752, 3015590, 7506871, 7530501 and 31 more]; CAD [PMID 11302728, 12027221, 14722772]; CLTRN [PMID 11302728, 12027221, 14722772, 15632147, 18195088, 18400692 and 2 more]; LPO [PMID 10753880, 11302728, 12027221, 14722772]; PRDX6 [PMID 10753880, 11302728, 12027221, 14722772]; RRM1 [PMID 1324004, 2206910, 11302728, 12027221, 12719981, 14722772 and 4 more]; RRM2 [PMID 1324004, 2206910, 11302728, 12027221, 12719981, 14722772 and 4 more]; RRM2B [PMID 1324004, 2206910, 11302728, 12027221, 12719981, 14722772 and 4 more]; SLC11A2 [PMID 11076394, 11076396, 11302728, 12027221, 14579113, 14722772]; SLC12A1 [PMID 7629105, 8640224, 10617769, 11302728, 12027221, 12657561 and 2 more]; SLC12A3 [PMID 8528245, 8670281, 8812482, 11302728, 12027221, 12739168 and 1 more]; SLC12A4 [PMID 2594752, 3015590, 7506871, 7530501, 7683425, 7923606 and 20 more]; SLC12A5 [PMID 2594752, 3015590, 7506871, 7530501, 7683425, 7923606 and 20 more]; SLC12A6 [PMID 2594752, 3015590, 7506871, 7530501, 7683425, 7923606 and 21 more]; SLC12A7 [PMID 2594752, 3015590, 7506871, 7530501, 7683425, 7923606 and 20 more]; SLC13A3 [PMID 11076394, 11076396, 11302728, 12027221, 14579113, 14722772].
SLC4A1 catalyses a step that precedes the step catalysed by SLC26A1 [PMID 11302728, 12027221, 12759755, 14722772]; SLC26A11 [PMID 11302728, 12027221, 12759755, 14722772]; SLC26A2 [PMID 11302728, 12027221, 12759755, 14722772]; SLC26A3 [PMID 11302728, 12027221, 12759755, 14722772]; SLC26A4 [PMID 11302728, 12027221, 12759755, 14722772]; SLC26A7 [PMID 1315307, 1321750, 1379744, 1664410, 1849271, 2155780 and 64 more]; SLC26A9 [PMID 1315307, 1321750, 1379744, 1664410, 1849271, 2155780 and 64 more]; SLC4A10 [PMID 2594752, 3015590, 7506871, 7530501, 7683425, 7923606 and 13 more]; SLC4A7 [PMID 10993873, 11302728, 11875267, 12027221, 14722772]; SLC4A8 [PMID 2594752, 3015590, 7506871, 7530501, 7683425, 7923606 and 13 more]; SLC6A14 [PMID 11302728, 12027221, 14722772, 18195088]; SLC6A20 [PMID 11302728, 12027221, 14722772, 15632147, 18195088, 18400692 and 2 more]; SLC6A5 [PMID 11302728, 12027221, 12719981, 14722772]; SLC6A6 [PMID 1324004, 2206910, 11302728, 12027221, 12719981, 14722772 and 4 more]; SLC7A9 [PMID 11076394, 11076396, 11302728, 12027221, 12811560, 14579113 and 1 more]; SLCO1A2 [PMID 8787677, 9007731, 9334206, 11302728, 12027221, 12507753 and 1 more]; SLCO1B1 [PMID 9007731, 9334206, 10358072, 11302728, 12027221, 12507753 and 1 more]; SLCO1C1 [PMID 9007731, 9334206, 11302728, 12027221, 12507753, 14722772]; SLCO2A1 [PMID 8787677, 9334206, 11302728, 12027221, 12507753, 14722772]; SLCO2B1 [PMID 9007731, 9334206, 11302728, 12027221, 12507753, 14722772]; SLCO3A1 [PMID 8787677, 9007731, 9334206, 11302728, 12027221, 12507753 and 1 more]; SLCO4A1 [PMID 8787677, 9007731, 9334206, 11302728, 12027221, 12507753 and 1 more].
SLC4A1 controls transport of the chemical chloride [PMID 2594752, 3015590, 7506871, 7530501, 7683425, 7923606 and 11 more]; hydrogencarbonate [PMID 2594752, 3015590, 7506871, 7530501, 7683425, 7923606 and 11 more].